Pathway figure: Mechanisms of arabinofuranose incorporation by bacteria
Paper: Arabinofuranose-derived PET radiotracers for detection of pathogenic microorganisms. Mausam Kalita, et al. J Labelled Comp Radiopharm. ;63(5):231-239. PMC7364301, F1

Caption: (A) Structures of 18F D- and L-arabinofuranose analogs studied and (B) metabolism of D- and L-arabinofuranose highlighting the metabolic fates of the 1–5 positions of these molecules. Arabinose isomerases (E.C. 5.3.1.3 and 5.3.1.4 for D and L forms respectively) convert D-(and L-) arabinoses into D-(and L-) ribuloses, which are subsequently phosphorylated at 5-position hydroxyl group catalyzed by ribulose kinase (E.C. 2.7.1.47 and 2.7.1.16 for D and L forms respectively). Next, ribulose-5-phosphate epimerase (E.C. 5.1.3.1 and 5.1.3.4 for D and L forms respectively) yields 2-D-xylulose-5-phosphate, which finally enters the pentose phosphate pathway. Of note both 2- and 5-18F substitution yields 18F structures that are poor substrates for arabinose isomerase and ribulose kinase respectively; radiotracer incorporation for these analogs is likely mediated by transport and arabinose binding.
